Canonical pathway illustrations of CBA classifier
Toxicity prediction from toxicogenomic data based on class association rule mining. Keisuke Nagata, et al. Toxicol Rep. 2014;1:1133-1142. PMC5598536, F2

Canonical pathway illustrations of CBA classifier. [A] An excerpt around the NRF2 molecule from the illustration of the Xenobiotic Metabolism Signaling pathway, exported from IPA. [B] Overlapping among the canonical pathways detected as significant, which were divided into three clusters, exported from IPA. Each node corresponds to each canonical pathway detected as significant. Each link corresponds to the number of molecules shared between two pathways. Color depth of nodes corresponds to the −log p value (the deeper depth is, the larger the −log p values is). Line width of links corresponds to the number of molecules shared between two pathways (no line means no shared molecules between two pathways). (For interpretation of the references to color in this figure legend, the reader is referred to the web version of this article.)

Possible Homo sapiens genes, matched automatically to the figure's text: MAF, GCLC, FTL
